Pathway figure: Identifying and Targeting Prediction of the PI3K-AKT Signaling Pathway in Drug-Induced Thrombocytopenia in Infected Patients Receiving Linezolid Therapy: A Network Pharmacology-Based Analysis
Paper: Identifying and Targeting Prediction of the PI3K-AKT Signaling Pathway in Drug-Induced Thrombocytopenia in Infected Patients Receiving Linezolid Therapy: A Network Pharmacology-Based Analysis. Jiao Xie, et al. J Healthc Eng. 2022;2022:2282351. PMC9588367, F2
Automatic matches of the figure's words to Homo sapiens gene names (unchecked): CNR2, AURKA, ZAP70, FANCI, TYMP, RORC, PLAT, POLG, F10, ACHE, CYP2C9, CYP2C19

Caption: The PPI network of 85 drug-disease interaction targets according to the STRING website.
